Organism: Homo sapiens

Subunits
Serine/threonine-protein kinase mTOR (MTOR, UniProt P42345), EC 2.7.11.1. Kinase subunit of both mTORC1 and mTORC2, which regulate cell growth and survival in response to nutrient and hormonal signals. mTORC1 is activated in response to growth factors or amino-acids. Amino-acid-signaling to mTORC1 is mediated by Rag GTPases, which cause amino-acid-induced relocalization of mTOR within the endomembrane system. Growth factor-stimulated mTORC1 activation involves AKT1-mediated phosphorylation of TSC1-TSC2, which leads to the activation of the RHEB GTPase that potently activates the protein kinase activity of mTORC1. Activated mTORC1 up-regulates protein synthesis by phosphorylating key regulators of mRNA translation and ribosome synthesis. mTORC1 phosphorylates EIF4EBP1 and releases it from inhibiting the elongation initiation factor 4E (eiF4E). mTORC1 phosphorylates and activates S6K1 at 'Thr-421', which then promotes protein synthesis by phosphorylating PDCD4 and targeting it for degradation. mTORC2 is also activated by growth factors, but seems to be nutrient- insensitive. mTORC2 seems to function upstream of Rho GTPases to regulate the actin cytoskeleton, probably by activating one or more Rho-type guanine nucleotide exchange factors. mTORC2 promotes the serum-induced formation of stress-fibers or F-actin. mTORC2 plays a critical role in AKT1 'Ser-473' phosphorylation, which may facilitate the phosphorylation of the activation loop of AKT1 on 'Thr-308' by PDK1 which is a prerequisite for full activation. mTORC2 regulates the phosphorylation of SGK1 at 'Ser-422'. mTORC2 also modulates the phosphorylation of PRKCA on 'Ser-657'
Target of rapamycin complex subunit LST8 (MLST8, UniProt Q9BVC4). Subunit of both mTORC1 and mTORC2, which regulates cell growth and survival in response to nutrient and hormonal signals. mTORC1 is activated in response to growth factors or amino acids. Growth factor-stimulated mTORC1 activation involves a AKT1-mediated phosphorylation of TSC1-TSC2, which leads to the activation of the RHEB GTPase that potently activates the protein kinase activity of mTORC1. Amino acid-signaling to mTORC1 requires its relocalization to the lysosomes mediated by the Ragulator complex and the Rag GTPases. Activated mTORC1 up-regulates protein synthesis by phosphorylating key regulators of mRNA translation and ribosome synthesis. mTORC1 phosphorylates EIF4EBP1 and releases it from inhibiting the elongation initiation factor 4E (eiF4E). mTORC1 phosphorylates and activates S6K1 at 'Thr-389', which then promotes protein synthesis by phosphorylating PDCD4 and targeting it for degradation. Within mTORC1, LST8 interacts directly with MTOR and enhances its kinase activity. In nutrient-poor conditions, stabilizes the MTOR-RPTOR interaction and favors RPTOR-mediated inhibition of MTOR activity. mTORC2 is also activated by growth factors, but seems to be nutrient-insensitive. mTORC2 seems to function upstream of Rho GTPases to regulate the actin cytoskeleton, probably by activating one or more Rho-type guanine nucleotide exchange factors. mTORC2 promotes the serum-induced formation of stress-fibers or F-actin. mTORC2 plays a critical role in AKT1 'Ser-473' phosphorylation, which may facilitate the phosphorylation of the activation loop of AKT1 on 'Thr-308' by PDK1 which is a prerequisite for full activation. mTORC2 regulates the phosphorylation of SGK1 at 'Ser-422'. mTORC2 also modulates the phosphorylation of PRKCA on 'Ser-657'.
RICTOR protein (RICTOR, UniProt Q8N6M7)

Enzyme or complex: RICTOR-mTOR complex